Compound: (-)-Pinoresinol glucoside
KEGG compound C17529

## Properties
- Formula: C26H32O11
- Exact mass: 520.1945
- Mol weight: 520.52

## Classification
- Phytochemical compounds > Phenylpropanoids > Lignans > Lignan glycosides
- Dietary phytochemicals [br08012.html] > Other phytochemicals

## Cross-references
- PubChem: 96023874
- KNApSAcK: C00031451
- NIKKAJI: J668.695H
